Kinetic measurements of one enzymatic reaction
Streptococcus pyogenes: streptopain (EC 3.4.22.10), speB (P0C0J0). Source: Substrate specificity of the streptococcal cysteine protease (PMID 11553627).
  forward direction
  values for wildtype, pH 7.0: kcat/Km(2-Aminobenzoyl-DTTYAGTA-3-nitrotyrosine) 2200 M^-1 s^-1

Reaction: 2-Aminobenzoyl-DTTYAGTA-3-nitrotyrosine + H2O <-> 2-Aminobenzoyl-DTTYA + GTA-3-nitrotyrosine (SABIO-RK)